Curated chemical-gene interactions, Comparative Toxicogenomics Database
Organism: Mus musculus

Interactions in context:
- the compound inhibits the reaction [Lipopolysaccharides results in increased secretion of IL10 protein] (PMID 16313356)
- the compound inhibits the reaction [Lipopolysaccharides results in increased secretion of IL12B protein] (PMID 16313356)
- the compound promotes the reaction [Calcium results in increased expression of KRT1 mRNA] (PMID 12069687)
- the compound binds to and results in increased activity of PPARA protein (PMID 12069687)
- the compound binds to and results in increased activity of PPARD protein (PMID 12069687)

Compound: 8-hydroxyeicosatetraenoic acid (MeSH C047628)
